TKT (Homo sapiens): relations recorded in Recon X
Pathway Commons derived these pairs by rule from the database's reactions. Any PMIDs belong to those reactions, and may not test the pair.

TKT catalyses a step that follows the step catalysed by ACSS1 [PMID 7061426, 7150652, 8717435, 16906315]; ACSS2 [PMID 7061426, 7150652, 8717435, 16906315]; ACSS3 [PMID 7061426, 7150652, 8717435, 16906315]; ALDOB [PMID 3355497, 6696436, 6765112, 7717389, 9357955, 12626877]; ALDOC [PMID 3355497, 6696436, 6765112, 7717389, 9357955, 12626877]; FBP2 [PMID 9678974]; GAPDH [PMID 10714828]; GAPDHS [PMID 10714828]; GNPDA1 [PMID 9714720]; GNPDA2 [PMID 9714720]; GPI [PMID 2241164, 8530082, 19064002]; HK1; HK2; HK3; HKDC1; MPI; NUDT5 [PMID 8419340, 10567213, 10722730, 12717453, 27257257]; PFKFB1; PFKFB2; PFKFB3; PFKFB4; PGM1; PNPO [PMID 2198022, 4052378, 4084320, 4272358, 6952783, 10214945]; PRPS1; PRPS2.
TKT catalyses a step that follows the step catalysed by RBKS; RPE [PMID 2581946, 4382012, 7396409, 8419340, 9357955, 13575411 and 1 more]; RPIA [PMID 8419340, 14988808]; SI [PMID 11945275]; TALDO1 [PMID 8300619, 8419340, 9357955, 10869557, 11283793]; TKTL2; XYLB [PMID 8419340, 9357955, 23179721].
TKT catalyses a step that precedes the step catalysed by ALDH5A1 [PMID 4276999, 11945275]; ALDOB [PMID 2469152, 6765112, 8419340, 12626877]; ALDOC [PMID 4982047, 6765112, 8419340, 12626877]; GAPDH [PMID 183598, 2793178, 3170585, 7144574, 8419340, 9357955 and 3 more]; GAPDHS [PMID 183598, 2793178, 3170585, 7144574, 8419340, 9357955 and 4 more]; GFPT1 [PMID 1460020, 8419340, 9357955, 10198162, 11842094, 21310273]; GFPT2 [PMID 1460020, 8419340, 9357955, 10198162, 11842094, 21310273]; GPI [PMID 819039, 2241164, 7989588, 8419340, 8530082, 9357955 and 3 more]; KIAA0319 [PMID 4276999, 11945275]; MPI [PMID 3080572, 8307007, 8419340, 9357955, 9525984, 9585601 and 3 more]; PFKFB1 [PMID 2837207, 3052289, 7574501, 8419340, 9357955, 9464277 and 3 more]; PFKFB2 [PMID 2837207, 3052289, 7574501, 8419340, 9357955, 9464277 and 3 more]; PFKFB3 [PMID 2837207, 3052289, 7574501, 8419340, 9357955, 9464277 and 3 more]; PFKFB4 [PMID 2837207, 3052289, 7574501, 8419340, 8830046, 9357955 and 3 more]; PFKL [PMID 2960695, 6444721, 6451249, 7825568, 8117307, 8419340 and 2 more]; PFKM [PMID 2960695, 4241008, 6444721, 6451249, 7825568, 8117307 and 2 more]; PFKP [PMID 2960695, 4241008, 6444721, 6451249, 7825568, 8117307 and 2 more]; PGM1; PNPO [PMID 2198022, 4052378, 4084320, 4272358, 6952783, 10214945]; PRPS1 [PMID 4328836, 9357955]; PRPS2 [PMID 4328836, 9357955]; RPE [PMID 4382012, 13575411]; RPIA [PMID 9357955, 14988808]; SI [PMID 11945275]; TALDO1 [PMID 8300619, 8419340, 9357955, 10869557, 11283793, 15877206 and 4 more].
TKT catalyses a step that precedes the step catalysed by TKTL2.
TKT controls consumption of D-erythrose 4-phosphate(2-) [PMID 8419340, 9357955]; D-fructose 6-phosphate(2-); D-xylulose 5-phosphate(2-) [PMID 8419340, 9357955]; alpha-D-ribofuranose 5-phosphate; glyceraldehyde 3-phosphate(2-); sedoheptulose 7-phosphate(2-).
TKT controls production of D-erythrose 4-phosphate(2-); D-fructose 6-phosphate(2-); D-xylulose 5-phosphate(2-) [PMID 9357955]; alpha-D-ribofuranose 5-phosphate; glyceraldehyde 3-phosphate(2-); sedoheptulose 7-phosphate(2-) [PMID 8419340].